# BetI regulon

Organism: Shewanella denitrificans OS217
Source: RegPrecise 3
Regulator type: Transcription factor
Regulation mode: repressor
Size: 4 genes in 1 operons
Method: comparative genomics reconstruction; positions are relative to the first gene's start codon

Regulated operons:
Operon betI-betB-betA-betT
  Site: TTAATTGAACGTTCAATTAA at -46 (score 7.5)
  betI (Sden_0713): glycine betaine biosynthesis transcriptional regulator, TetR family
  betB (Sden_0714): Betaine aldehyde dehydrogenase (EC 1.2.1.8)
  betA (Sden_0715): Choline dehydrogenase (EC 1.1.99.1)
  betT (Sden_0716): Predicted choline transporter BetT, BCCT family

Biological process: Osmotic stress response
Effector: Betaine
Regulator family: TetR
Regulator locus tag: Sden_0713
Regulog: BetI - Shewanellaceae
